Ortholog: DNA-directed RNA polymerase subunit D
KEGG ortholog K03047
Symbol: rpoD
EC: 2.7.7.6

Pathways:
  RNA polymerase (map03020)

Functional classification:
  KEGG Orthology (KO) > Brite Hierarchies > Protein families: genetic information processing > Transcription machinery
  Enzymes > 2. Transferases > 2.7  Transferring phosphorus-containing groups > 2.7.7  Nucleotidyltransferases > 2.7.7.6  DNA-directed RNA polymerase
  Transcription machinery > Prokaryotic type > Archaeal type > RNA polymerase > Core subunits
  RNA polymerases [br01611.html] > RNA polymerases in prokaryotes and eukaryotes

Cross-references:
  COG: COG0202
  GO: 0003899

References:
  Hirata A and Murakami KS. Archaeal RNA polymerase. Curr Opin Struct Biol 19:724-31 (2009) doi:10.1016/j.sbi.2009.10.006
  Sano K et al. Cloning, sequencing, and characterization of ribosomal protein and RNA polymerase genes from the region analogous to the alpha-operon of escherichia coli in  halophilic archaea, halobacterium halobium. Biochem Biophys Res Commun 264:24-8 (1999) doi:10.1006/bbrc.1999.1480
